Endoglin homodimer complex (Endoglin, ENG, UniProt P17813)

Organism: Homo sapiens

Function
Major glycoprotein of vascular endothelium. Involved in the regulation of angiogenesis. May play a critical role in the binding of endothelial cells to integrins and/or other RGD receptors. Acts as TGF-beta coreceptor and is involved in the TGF-beta/BMP signaling cascade. Required for GDF2/BMP9 signaling through SMAD1 in endothelial cells and modulates TGF-beta1 signaling through SMAD3.